Thyroid Hormone Receptor Beta as Tumor Suppressor: Untapped Potential in Treatment and Diagnostics in Solid Tumors
Thyroid Hormone Receptor Beta as Tumor Suppressor: Untapped Potential in Treatment and Diagnostics in Solid Tumors. Cole D. Davidson, et al. Cancers (Basel). 2021 Sep;13(17):4254. PMC8428233, F2

TRβ regulates various oncogenic signaling pathways in cancer models that govern cell proliferation, migration, and apoptosis. TRβ has shown to be a significant regulator of various oncogenic cell signaling pathways in diverse models of normal and cancer cells. TRβ decreases TGF-β signaling resulting in decreased SMAD phosphorylation and transcription of EMT markers. TRβ differentially regulates JAK-STAT signaling pathways which results in decreased STAT3 signaling and enhanced STAT1 response to induce apoptosis. TRβ activation can reduce the cancer stem cell population as evident by decreased levels of CD44 and increased CD24 in breast and thyroid cancer models, leading to attenuated NANOG levels. TRβ also has potent inhibitory effects on PI3K signaling whether via direct binding to the p85α subunit or through genomic mechanisms to increase transcripts of phosphoinositol phosphatases and decrease receptor tyrosine kinases. TRβ also modulates cell cycle genes in various cancer models to enhance expression and phosphorylation of Rb to stall the cell cycle. These potent effects on cancer cell transcriptional reprogramming allow for enhanced efficacy of targeted inhibitors on the PI3K pathway and cell cycle.

Candidate Homo sapiens genes, from OCR of the figure and alias matching: SMAD2, SMAD3, SMAD4, TRB, RUNX2, JAK1, STAT1, JAK2, STAT3, BAX, CDH1, NANOG, CD24, MYC
